Mitochondrial ATP synthase antagonism leading to growth inhibition (2)
Adverse outcome pathway 291, AOP-Wiki

Events in order:
1. Molecular initiating event: Increase, Mitochondrial ATP synthase antagonism [molecular level]
2. Key event: Decrease, Adenosine triphosphate pool [cellular level]
3. Key event: Increase, Cell death [cellular level]
4. Adverse outcome: Decrease, Growth [individual level]

Causal links:
- Increase, Mitochondrial ATP synthase antagonism leads to Decrease, Adenosine triphosphate pool (adjacent)
- Decrease, Adenosine triphosphate pool leads to Increase, Cell death (adjacent)
- Increase, Cell death leads to Decrease, Growth (adjacent)

Prototypical stressors: 5-Azacytidine (CAS 320-67-2); Decitabine (CAS 2353-33-5); Sinefungin (CAS 58944-73-3); Psammaplin A; Hydralazine hydrochloride (CAS 304-20-1); Zebularine; RG 108; Temozolomide (CAS 85622-93-1)

Taxa (evidence): Daphnia magna
Life stages: Adult, reproductively mature, Juvenile
Sex: Female

Regulatory relevance (Decrease, Growth):
Growth is a regulatory relevant chronic toxicity endpoint for almost all organisms. Multiple OECD test guidelines have included growth either as a main endpoint of concern, or as an additional endpoint to be considered in the toxicity assessments. Relevant test guidelines include, but not only limited to:
-Test No. 201: Freshwater Alga and Cyanobacteria, Growth Inhibition Test
-Test No. 208: Terrestrial Plant Test: Seedling Emergence and Seedling Growth Test
-Test No. 211: Daphnia magna Reproduction Test
-Test No. 212: Fish, Short-term Toxicity Test on Embryo and Sac-Fry Stages
-Test No. 215: Fish, Juvenile Growth Test
-Test No. 221: Lemna sp. Growth Inhibition Test
-Test No. 228: Determination of Developmental Toxicity to Dipteran Dung Flies (Scathophaga stercoraria L. (Scathophagidae), Musca autumnalis De Geer (Muscidae))
-Test No. 241: The Larval Amphibian Growth and Development Assay (LAGDA)
-Test No. 407: Repeated Dose 28-day Oral Toxicity Study in Rodents
-Test No. 408: Repeated Dose 90-Day Oral Toxicity Study in Rodents
-Test No. 416: Two-Generation Reproduction Toxicity
-Test No. 422: Combined Repeated Dose Toxicity Study with the Reproduction/Developmental Toxicity Screening Test
-Test No. 443: Extended One-Generation Reproductive Toxicity Study
-Test No. 453: Combined Chronic Toxicity/Carcinogenicity Studies